dehydrocostus lactone
Mus musculus, Comparative Toxicogenomics Database, MeSH C083030

Dehydrocostus lactone results in increased expression of protein:
- Hmox1 (PMID 23942037)

Interactions in context:
- dehydrocostus lactone inhibits the reaction [Hydrogen Peroxide results in increased secretion of IL6 protein] (PMID 19457452)
- dehydrocostus lactone inhibits the reaction [Ethanol results in increased expression of NOS2 protein] (PMID 26970604)
- dehydrocostus lactone inhibits the reaction [Ethanol results in increased expression of PTGS2 protein] (PMID 26970604)
- dehydrocostus lactone inhibits the reaction [Ethanol results in increased expression of TNF protein] (PMID 26970604)
- dehydrocostus lactone inhibits the reaction [Hydrogen Peroxide results in increased secretion of TNFSF11 protein] (PMID 19457452)

Effects on cell and tissue processes:
- dehydrocostus lactone inhibits the reaction [Ethanol results in increased cell death], in Stomach, Epithelial Cells (PMID 26970604)
- dehydrocostus lactone inhibits the reaction [Ethanol results in increased leukocyte migration involved in inflammatory response], in Stomach (PMID 26970604)
- dehydrocostus lactone inhibits the reaction [Ethanol results in increased lipid catabolic process], in Plasma (PMID 26970604)
- dehydrocostus lactone inhibits the reaction [Ethanol results in increased nitric oxide biosynthetic process], in Stomach (PMID 26970604)
- dehydrocostus lactone results in increased positive regulation of cell death, in Microglia, Cell Line (PMID 23942037)
